Pathway figure: Principal enzymes and substrates of the folate pathway involved in formation of tetrahydrofolate (THF) and its utilisation in the thymidylate cycle
Paper: Exploring the folate pathway in Plasmodium falciparum. John E. Hyde. Acta Trop. ;94(3):191-206. PMC2720607, F2
Automatic matches of the figure's words to Homo sapiens gene names (unchecked): DHPS, DHFR, FPGS

Caption: Principal enzymes and substrates of the folate pathway involved in formation of tetrahydrofolate (THF) and its utilisation in the thymidylate cycle. Other enzymes involved in the interconversion of tetrahydrofolate forms modified at the N5 and N10 positions of the pteroate moiety are not shown. Salvaged pre-formed folate feeds into the pathway, commonly in the form of folic acid or folinic acid (from culture medium) or 5-MeTHF (from host plasma), and modified appropriately. pABA can also be salvaged from the above sources or synthesised de novo from the shikimate pathway. Note (1), the triphosphate group is removed before the DHNA step, thought to be by non-enzymatic loss of pyrophosphate and subsequent removal of the final phosphate by a non-specific phosphatase activity. Note (2), polyglutamated forms are the preferred substrates for folate pathway enzymes and the predominant forms within the cell. It is not known whether newly synthesised folate in P. falciparum is polyglutamated at the DHF or THF stage (or both). For simplicity, it is shown here as occurring at the THF stage (large brackets), but omitted from substrate names in the thymidylate cycle. Activities targeted by the components of Fansidar, pyrimethamine (PYR) and sulfadoxine (SDX), are indicated. GTPC, GTP cyclohydrolase I (EC 3.5.4.16); DHNA, dihydroneopterin aldolase (EC 4.1.2.25); PPPK, hydroxymethyldihydropterin pyrophosphokinase (EC 2.7.6.3); DHPS, dihydropteroate synthase (EC 2.5.1.15); DHFS, dihydrofolate synthase (EC 6.3.2.12); DHFR, dihydrofolate reductase (EC 1.5.1.3); FPGS, folylpolyglutamate synthase (EC 6.3.2.17); SHMT, serine hydroxymethyltransferase (EC 2.1.2.1); TS, thymidylate synthase (EC 2.1.1.45).
